Left side:
- 3-(3-hydroxyphenyl)propanoate (inside): CHEBI:57277; formula C9H9O3, charge -1; SMILES O=C([O-])CCc1cccc(O)c1
- H(+) [hydron] (inside): CHEBI:15378; formula H, charge 1; SMILES [H+]
Right side:
- 3-(3-hydroxyphenyl)propanoate (outside): CHEBI:57277; formula C9H9O3, charge -1; SMILES O=C([O-])CCc1cccc(O)c1
- H(+) [hydron] (outside): CHEBI:15378; formula H, charge 1; SMILES [H+]
Reaction SMILES (left to right): O=C([O-])CCC1=CC(O)=CC=C1.[H+]>>O=C([O-])CCC1=CC(O)=CC=C1.[H+]
Status: approved, transport across a membrane, chemically balanced.

Enzymes curated in Swiss-Prot (1 proteins, 1 organisms):
- Escherichia coli (strain K12): mhpT, 3-(3-hydroxy-phenyl)propionate transporter (P77589; physiological direction right-to-left; experimental; PMID:23934492)

Literature: PMID:23934492

These participants make up RHEA:28907: 3-(3-hydroxyphenyl)propanoate(in) + H(+)(in) = 3-(3-hydroxyphenyl)propanoate(out) + H(+)(out)
Cross-references: EcoCyc TRANS-RXN-61; MetaCyc TRANS-RXN-61
